C1c-C2y:*-*:C1a+C1b+C5a-C1a+C1x+C2y; C5a-C2y:*-*:C1b+C1c+O5a-C1b+C2y+O7x; C6a-C7x:O6a+*-*+O7x:C1b+O6a-C1x+O6a; O5a-O7x:*-C7x:C5a-C2y
KEGG reaction class RC02469 (atom-type changes at the reaction centre, the different atoms and the matched atoms)

Substrate-product pairs
  4-Methyl-3-oxoadipate-enol-lactone / 4-Methyl-3-oxoadipate

Reactions
  4-Methyl-3-oxoadipate-enol-lactone + H2O <=> 4-Methyl-3-oxoadipate (R09226)

Pathways
  Toluene degradation (rn00623)
  Microbial metabolism in diverse environments (rn01120)
  Degradation of aromatic compounds (rn01220)
